Hemostasis and tumor immunity
Hemostasis and tumor immunity. Rachel Cantrell, et al. Res Pract Thromb Haemost. 2022 May;6(4):e12728. PMC9130907, F1

Graphical summary of the proposed mechanistic crosstalk between adaptive immunity and hemostasis in cancer. (A) Thrombin‐mediated activation of tumor cell‐associated PAR‐1 and factor Xa‐mediated activation of TAM‐associated PAR‐2 downregulate T‐cell effector functions, limiting adaptive tumor immunity. Thrombin‐mediated activation of T cell‐associated PAR‐1 has been linked to upregulation of T‐cell effector functions in other contexts, but whether this pathway plays a role in adaptive tumor immunity remains to be determined. See text for details. (B) Upregulation of adaptive tumor immunity could promote thrombosis through multiple mechanisms. Killing of tumor cells could result in release of TF‐expressing microvesicles. T cell activation has been shown to result in upregulation of monocyte/macrophage TF expression in vitro. Whether this mechanism is relevant in the context of cancer remains to be determined. Increased circulating levels of IL‐8 have been associated with an increased incidence of thrombosis in patients receiving ICI therapy. IL‐8 has been shown to promote NETosis in myeloid derived suppressor cells (MDSC), providing a potential link between IL‐8 and thrombosis. See text for details

Candidate Homo sapiens genes, from OCR of the figure and alias matching: TAM, TF, REN
